Compound: Metronidazole
KEGG compound C07203

## Properties
- Formula: C6H9N3O3
- Exact mass: 171.0644
- Mol weight: 171.15

## Comment
- Same as: D00409

## Cross-references
- CAS: 443-48-1
- PubChem: 9412
- PDB-CCD: 2MN[PDBj]
